# Inpp4a, inositol polyphosphate-4-phosphatase, type I (Rattus norvegicus)

Lipid-related gene in the LIPID MAPS Proteome Database (LMP012755). Gene ID 80849. UniProt Q62784.

Alternate names: type I inositol 3,4-bisphosphate 4-phosphatase; inositol polyphosphate 4-phosphatase type I; inositol polyphosphate-4-phosphatase, type 1; type I inositol-3,4-bisphosphate 4-phosphatase; inositol polyphosphate-4-phosphatase, type I, 107kD;
Map Location: 9q21
EC Number: 3.1.3.66
Summary: enzyme that catalyzes the hydrolysis of the 4-position phosphate of inositol 3,4-bisphosphate, inositol 1,3,4-trisphosphate, and phosphatidylinositol 3,4-bisphosphate [RGD, Feb 2006]
Catalytic Activity: 1-phosphatidyl-myo-inositol 3,4-bisphosphate + H(2)O = 1-phosphatidyl-1D-myo-inositol 3-phosphate + phosphate.
Function: Catalyzes the hydrolysis of the 4-position phosphate of phosphatidylinositol 3,4-bisphosphate, inositol 1,3,4- trisphosphate and inositol 1,4-bisphosphate.
Pathway: Signal transduction; phosphatidylinositol signaling pathway.
Similarity: Belongs to the inositol 3,4-bisphosphate 4-phosphatase family
Similarity: Contains 1 C2 domain
Tissue Specificity: Widely expressed. Expressed at highest levels in the brain, heart and skeletal muscle
KEGG pathways: Inositol phosphate metabolism; Inositol phosphate metabolism, Ins(1,3,4,5)P4 => Ins(1,3,4)P3 => myo-inositol; Metabolic pathways; Phosphatidylinositol signaling system
GO function: phosphatidylinositol-3,4-bisphosphate 4-phosphatase activity (TAS); phosphatidylinositol-4,5-bisphosphate 4-phosphatase activity (IEA)
GO process: phosphatidylinositol-3-phosphate biosynthetic process (TAS)
Domains: C2 domain